H3BK86
Organism: Mus musculus

Receptors in cell-cell communication lists:
1. Adra2a (Alpha-2A adrenergic receptor): listed by OmniPath ligrecextra; PMID 32196115
2. Fap (Prolyl endopeptidase FAP): listed by OmniPath ligrecextra; PMID 21314817
3. G5E8D5: listed by OmniPath ligrecextra; PMID 32196115
4. Gpr83 (G protein-coupled receptor 83): listed by OmniPath ligrecextra
5. Mtnr1a (Melatonin receptor type 1A): listed by OmniPath ligrecextra; PMID 32196115
6. Npy1r (Neuropeptide Y receptor type 1): listed by OmniPath ligrecextra; stimulation; PMID 12665544, 9549761
7. Npy2r (Neuropeptide Y receptor type 2): listed by OmniPath ligrecextra; stimulation; PMID 8632753, 11408607, 7592910, 23597562, 36525977
8. Npy4r (Neuropeptide Y receptor type 4): listed by OmniPath ligrecextra; stimulation; PMID 7592911, 7493937
9. Npy5r (Neuropeptide Y receptor type 5): listed by OmniPath ligrecextra; stimulation; PMID 11825645, 12665544